Organism: Homo sapiens

Steps (the source gives no order; links and order are inferred where one step's product is used by another):

Step 1.
Inputs: PI3K
Outputs: PI3K {active}
Enzyme or catalyst: RAS (HRAS) {active}
Where:
  PI3K = complex of PI3K regulatory subunit polypeptide 1 (PIK3R1), phosphatidylinositol-4,5-bisphosphate 3-kinase (PIK3CA)
  PI3K {active} = complex of PI3K regulatory subunit polypeptide 1 (PIK3R1), phosphatidylinositol-4,5-bisphosphate 3-kinase (PIK3CA)
Followed by: step 2

Step 2.
Inputs: PIP2
Outputs: PIP3
Enzyme or catalyst: PI3K {active}
Followed by: step 3, step 9

Step 3.
Inputs: PDK-1 (PDPK1)
Outputs: PDK-1 (PDPK1) {active}
Enzyme or catalyst: PIP3
Followed by: step 4

Step 4.
Inputs: AKT (AKT1)
Outputs: AKT (AKT1) {active}
Enzyme or catalyst: PDK-1 (PDPK1) {active}
Followed by: step 5, step 6, step 7, step 8

Step 5.
Inputs: Caspase 9 (CASP9)
Outputs: Caspase 9 (CASP9) {inactive}
Enzyme or catalyst: AKT (AKT1) {active}

Step 6.
Inputs: BAD
Outputs: BAD {inactive}
Enzyme or catalyst: AKT (AKT1) {active}

Step 7.
Inputs: IKK-alpha (CHUK)
Outputs: IKK-alpha (CHUK) {active}
Enzyme or catalyst: AKT (AKT1) {active}

Step 8.
Inputs: AFX (FOXO4)
Outputs: AFX (FOXO4) {inactive}
Enzyme or catalyst: AKT (AKT1) {active}

Step 9.
Inputs: Rac GEFs
Outputs: Rac GEFs {active}
Enzyme or catalyst: PIP3
Where:
  Rac GEFs = any of Vav (VAV1), Sos1
  Rac GEFs {active} = any of Vav (VAV1), Sos1
Followed by: step 10

Step 10.
Inputs: RAC1
Outputs: RAC1 {active}
Enzyme or catalyst: Rac GEFs {active}

Step 11.
Inputs: RALGDS
Outputs: RALGDS {active}
Enzyme or catalyst: RAS (HRAS) {active}
Followed by: step 12

Step 12.
Inputs: RALA
Outputs: RALA {active}
Enzyme or catalyst: RALGDS {active}
Followed by: step 13, step 16

Step 13.
Inputs: RALBP1
Outputs: RALBP1 {active}
Enzyme or catalyst: RALA {active}
Followed by: step 14, step 15

Step 14.
Inputs: RAC1
Outputs: RAC1 {inactive}
Enzyme or catalyst: RALBP1 {active}

Step 15.
Inputs: cdc42
Outputs: cdc42 {inactive}
Enzyme or catalyst: RALBP1 {active}

Step 16.
Inputs: phospholipase d (PLD1)
Outputs: phospholipase d (PLD1) {active}
Enzyme or catalyst: RALA {active}
Followed by: step 18

Step 17.
Inputs: phospholipase d (PLD1)
Outputs: phospholipase d (PLD1) {active}
Enzyme or catalyst: ARHA (RHOA)
Followed by: step 18

Step 18.
Inputs: 1,2-diacyl-sn-glycero-3-phosphocholine
Outputs: 1,2-diacyl-sn-glycerol 3-phosphate
Enzyme or catalyst: phospholipase d (PLD1) {active}

Step 19.
Inputs: BCL-XL (BCL2L1)
Outputs: BCL-XL (BCL2L1) {inactive}
Enzyme or catalyst: BAD

Step 20.
Inputs: RAF1
Outputs: RAF1 {active}
Enzyme or catalyst: RAS (HRAS) {active}

Genes (20): AKT1, BAD, BCL2L1, CASP9, CDC42, CHUK, FOXO4, HRAS, PDPK1, PIK3CA, PIK3R1, PLD1, RAC1, RAF1, RALA, RALBP1, RALGDS, RHOA, SOS1, VAV1

Pathway: ras signaling pathway
BioCarta (as imported by the Pathway Interaction Database) raspathway

Outcomes:
- cell growth and/or maintenance: activators (+): BCL-XL (BCL2L1)
- apoptosis: activators (+): Caspase 9 (CASP9)
- apoptosis: activators (+): AFX (FOXO4)